mannuronate reductase
Rhea reaction RHEA:10632

Enzyme classification: EC 1.1.1.131, mannuronate reductase
Equation: D-mannonate + NAD(+) = D-mannuronate + NADH + H(+)
Left side:
- D-mannonate: CHEBI:17767; formula C6H11O7, charge -1; SMILES O=C([O-])[C@@H](O)[C@@H](O)[C@H](O)[C@H](O)CO
- NAD(+) [NAD(1−)]: CHEBI:57540; formula C21H26N7O14P2, charge -1; SMILES NC(=O)c1ccc[n+]([C@@H]2O[C@H](COP(=O)([O-])OP(=O)([O-])OC[C@H]3O[C@@H](n4cnc5c(N)ncnc54)[C@H](O)[C@@H]3O)[C@@H](O)[C@H]2O)c1
Right side:
- D-mannuronate: CHEBI:30624; formula C6H9O7, charge -1; SMILES O=C[C@@H](O)[C@@H](O)[C@H](O)[C@H](O)C(=O)[O-]
- NADH [NADH(2−)]: CHEBI:57945; formula C21H27N7O14P2, charge -2; SMILES NC(=O)C1=CN([C@@H]2O[C@H](COP(=O)([O-])OP(=O)([O-])OC[C@H]3O[C@@H](n4cnc5c(N)ncnc54)[C@H](O)[C@@H]3O)[C@@H](O)[C@H]2O)C=CC1
- H(+) [hydron]: CHEBI:15378; formula H, charge 1; SMILES [H+]
Reaction SMILES (left to right): O=C([O-])[C@@H](O)[C@@H](O)[C@H](O)[C@H](O)CO.NC(=O)C1=CC=C[N+]([C@@H]2O[C@H](COP(=O)([O-])OP(=O)([O-])OC[C@H]3O[C@@H](N4C=NC5=C4N=CN=C5N)[C@H](O)[C@@H]3O)[C@@H](O)[C@H]2O)=C1>>[H]C(=O)[C@@H](O)[C@@H](O)[C@H](O)[C@H](O)C(=O)[O-].NC(=O)C1=CN([C@@H]2O[C@H](COP(=O)([O-])OP(=O)([O-])OC[C@H]3O[C@@H](N4C=NC5=C4N=CN=C5N)[C@H](O)[C@@H]3O)[C@@H](O)[C@H]2O)C=CC1.[H+]
Status: approved, chemically balanced.
Cross-references: MetaCyc MANNURONATE-REDUCTASE-RXN; KEGG R02455

Literature: PMID:4388117
